Organism: Brucella melitensis biotype 1 (strain ATCC 23456 / CCUG 17765 / NCTC 10094 / 16M)

Sub-pathway: AMP from ADP
Step 1 of 1: Adenylate kinase, gene adk (BMEI0778), UniProt Q8YHL9, EC 2.7.4.3
  AMP + ATP = 2 ADP [RHEA:12973]
  Location: Cytoplasm
  Function: Catalyzes the reversible transfer of the terminal phosphate group between ATP and AMP. Plays an important role in cellular energy homeostasis and in adenine nucleotide metabolism.
  Evidence for the pathway: by sequence model

Sub-pathway: AMP from adenine
Step 1 of 1: Adenine phosphoribosyltransferase, gene apt (BMEI0476), UniProt P63542, EC 2.4.2.7
  AMP + diphosphate = 5-phospho-alpha-D-ribose 1-diphosphate + adenine [RHEA:16609]
  Location: Cytoplasm
  Evidence for the pathway: by sequence model

Pathway: AMP biosynthesis via salvage pathway (purine metabolism) in Brucella melitensis biotype 1 (strain ATCC 23456 / CCUG 17765 / NCTC 10094 / 16M).
